Shieldin complex
Organism: Homo sapiens
Complex Portal accession: CPX-3481
Also called: REV7-RINN1-RINN2-RINN3

Promotes the repair of DNA double-stranded breaks (DSBs). Functions as a downstream effector of 53BP1-RIF1 during the G1 and S phases of the cell cycle to promote non-homologous end joining (NHEJ) and suppress DNA end resection. Also plays a role in NHEJ-dependent fusion of unprotected telomeres and is required for immunoglobulin class-switch recombination.

Gene Ontology: telomere maintenance in response to DNA damage (GO:0043247); somatic diversification of immunoglobulins involved in immune response (GO:0002208); positive regulation of double-strand break repair via nonhomologous end joining (GO:2001034); site of double-strand break (GO:0035861); chromatin (GO:0000785)

Components:
- SHLD3 (Shieldin complex subunit 3, UniProt Q6ZNX1)
- SHLD2 (Shieldin complex subunit 2, UniProt Q86V20)
- SHLD1 (Shieldin complex subunit 1, UniProt Q8IYI0)
- MAD2L2 (Mitotic spindle assembly checkpoint protein MAD2B, UniProt Q9UI95)

Evidence: physical interaction evidence used in manual assertion (ECO:0000353); intact:EBI-20237182
References: PMID 29656893